Class: enzyme

Ligands:
compound 27 [PMID: 21123062] (inhibitor, inhibition; human; PMID 21123062)

Target: Serine/threonine kinase 38 like
Family: NDR family
Genes: human STK38L; mouse Stk38l; rat Stk38l